MNXR100677: L-homoserine via sodium symport

Reaction: Na(+) [side 1] + L-homoserine [side 1] = Na(+) [side 2] + L-homoserine [side 2]
Mass and charge balanced. Transport between compartments.
Compounds:
- Na(+) (MNXM27; chebi:29101), Na, charge 1, SMILES [Na+]
- L-homoserine (MNXM353; chebi:57476), C4H9NO3, charge 0, SMILES [NH3+][C@@H](CCO)C(=O)[O-]

The same reaction in each source database:
- BiGG HOMt4 (L-homoserine via sodium symport): L-Homoserine [cytosol] + Sodium [cytosol] = L-Homoserine [extracellular] + Sodium [extracellular]
- VMH HOMt4: Sodium [extracellular] + L-homoserine [extracellular] => Sodium [cytosol] + L-homoserine [cytosol]
